Neural circuits modulated by glucagon-like peptide-1 receptor agonists
Glucagon-like peptide-1 receptor agonists and mental health: a narrative review of emerging benefits and risks. JinWoo Kim, et al. J Yeungnam Med Sci. 2025;42(NA). PMC12824553, F1

Schematic of neural circuits modulated by glucagon-like peptide-1 receptor agonists. The reward circuit, a neural pathway extending from the ventral tegmental area (VTA) to the nucleus accumbens (NA), modulates motivation and reward-seeking behavior. The VTA also projects to the prefrontal cortex (PFC), which works in conjunction with the amygdala (Am) and hippocampus (Hi) to perform functions related to memory and emotion. Hy, hypothalamus; NTS, nucleus tractus solitarius. Created with BioRender.com by the author
